zoniporide
Homo sapiens, Comparative Toxicogenomics Database, MeSH C424422

Zoniporide results in decreased activity of protein:
- SLC9A1 (PMID 12223226)

Interactions in context:
- AOX1 protein affects the metabolism of zoniporide (PMID 20444863)
- AOX1 protein results in increased hydrolysis of zoniporide (PMID 20040581)
- AOX1 protein results in increased metabolism of zoniporide (PMID 20040581)
- Raloxifene Hydrochloride inhibits the reaction [AOX1 protein results in increased metabolism of zoniporide] (PMID 20040581)
- Vitamin K 3 inhibits the reaction [AOX1 protein results in increased metabolism of zoniporide] (PMID 20040581)
